Possible pathways for the synthesis of bioactive stress mediators from the arachidonic acid (AA) cascade in the immune tissues of chickens
The potential of acetylsalicylic acid and vitamin E in modulating inflammatory cascades in chickens under lipopolysaccharide-induced inflammation. Paweł Konieczka, et al. Vet Res. 2019;50:65. PMC6751615, F5

Possible pathways for the synthesis of bioactive stress mediators from the arachidonic acid (AA) cascade in the immune tissues of chickens. In response to E. coli LPS stimuli, AA is released from membrane phospholipids. It is then converted to biologically active series of prostaglandins (PGs) including prostaglandin E2 (PGE2), by the action of cyclooxygenase-1 (COX-1) and cyclooxygenase-2 (COX-2) enzymes, which evoke the acute phase of inflammation (A). The stress mediator synthesis pathway differs in the presence of acetylsalicylic acid (ASA) and vitamin E (vE) (B); COX-1 is inhibited while, COX-2 is irreversibly acetylated and switches from producing PGs. In such circumstances, AA is metabolized to a greater extent by lipoxygenase-12 (LOX-12) and cytochrome P450 (CYP450) pathways. This mechanism, in turn, may lead to the generation of novel biologically active resolvins via pathways other than those mediated by COX-1. The generation of these and related compounds represents a novel mechanism for the therapeutic benefits of dietary supplementation with ASA and vE, which may be important in controlling inflammation in birds.

Candidate Homo sapiens genes, from OCR of the figure and alias matching: MT-CO1, SET, TES
